Left side:
- carboxy-S-adenosyl-L-methionine [S-adenosyl-S-carboxymethyl-L-homocysteine dizwitterion]: CHEBI:134278; formula C16H22N6O7S, charge 0; SMILES Nc1ncnc2c1ncn2[C@@H]1O[C@H](C[S+](CC[C@H]([NH3+])C(=O)[O-])CC(=O)[O-])[C@@H](O)[C@H]1O
- 5-hydroxyuridine(34) in tRNA: GENERIC:13381; reactive part 5-(hydroxy)uridine 5'-phosphate residue (CHEBI:136877, position 34)
Right side:
- 5-carboxymethoxyuridine(34) in tRNA: GENERIC:13383; reactive part 5-(carboxymethoxy)uridine 5'-phosphate residue (CHEBI:136879, position 34)
- S-adenosyl-L-homocysteine [S-adenosyl-L-homocysteine zwitterion]: CHEBI:57856; formula C14H20N6O5S, charge 0; SMILES Nc1ncnc2c1ncn2[C@@H]1O[C@H](CSCC[C@H]([NH3+])C(=O)[O-])[C@@H](O)[C@H]1O
- H(+) [hydron]: CHEBI:15378; formula H, charge 1; SMILES [H+]
Reaction SMILES (left to right): NC1=NC=NC2=C1N=CN2[C@@H]1O[C@H](C[S+](CC[C@H]([NH3+])C(=O)[O-])CC(=O)[O-])[C@@H](O)[C@H]1O.*O[C@H]1[C@@H](O)[C@H](N2C=C(O)C(=O)NC2=O)O[C@@H]1COP(*)(=O)[O-]>>*O[C@H]1[C@@H](O)[C@H](N2C=C(OCC(=O)[O-])C(=O)NC2=O)O[C@@H]1COP(*)(=O)[O-].NC1=NC=NC2=C1N=CN2[C@@H]1O[C@H](CSCC[C@H]([NH3+])C(=O)[O-])[C@@H](O)[C@H]1O.[H+]
Status: approved, chemically balanced.

Enzymes curated in Swiss-Prot (184 proteins, 184 organisms):
- Escherichia coli (strain K12): cmoB, tRNA U34 carboxymethyltransferase (P76291; experimental; PMID:23676670, PMID:25855808)
- Actinobacillus pleuropneumoniae serotype 3 (strain JL03): cmoB, tRNA U34 carboxymethyltransferase (B0BP95; by sequence model)
- Actinobacillus pleuropneumoniae serotype 5b (strain L20): cmoB, tRNA U34 carboxymethyltransferase (A3N0H4; by sequence model)
- Actinobacillus pleuropneumoniae serotype 7 (strain AP76): cmoB, tRNA U34 carboxymethyltransferase (B3H1F1; by sequence model)
- Actinobacillus succinogenes (strain ATCC 55618 / DSM 22257 / CCUG 43843 / 130Z): cmoB, tRNA U34 carboxymethyltransferase (A6VMT0; by sequence model)
- Aeromonas hydrophila subsp. hydrophila (strain ATCC 7966 / DSM 30187 / BCRC 13018 / CCUG 14551 / JCM 1027 / KCTC 2358 / NCIMB 9240 / NCTC 8049): cmoB, tRNA U34 carboxymethyltransferase (A0KIF5; by sequence model)
- Aeromonas salmonicida (strain A449): cmoB, tRNA U34 carboxymethyltransferase (A4SPN8; by sequence model)
- Alcanivorax borkumensis (strain ATCC 700651 / DSM 11573 / NCIMB 13689 / SK2): cmoB, tRNA U34 carboxymethyltransferase (Q0VQX6; by sequence model)
- Aliarcobacter butzleri (strain RM4018) (Arcobacter butzleri): cmoB, tRNA U34 carboxymethyltransferase (A8EUD5; by sequence model)
- Aliivibrio fischeri (strain ATCC 700601 / ES114) (Vibrio fischeri): cmoB, tRNA U34 carboxymethyltransferase (Q5E6A4; by sequence model)
- Aliivibrio fischeri (strain MJ11) (Vibrio fischeri): cmoB, tRNA U34 carboxymethyltransferase (B5FCP7; by sequence model)
- Aliivibrio salmonicida (strain LFI1238) (Vibrio salmonicida (strain LFI1238)): cmoB, tRNA U34 carboxymethyltransferase (B6EGI9; by sequence model)
- Alteromonas mediterranea (strain DSM 17117 / CIP 110805 / LMG 28347 / Deep ecotype): cmoB, tRNA U34 carboxymethyltransferase (B4S0J9; by sequence model)
- Azotobacter vinelandii (strain DJ / ATCC BAA-1303): cmoB, tRNA U34 carboxymethyltransferase (C1DQS9; by sequence model)
- Campylobacter concisus (strain 13826): cmoB, tRNA U34 carboxymethyltransferase (A7ZEA2; by sequence model)
- Campylobacter curvus (strain 525.92): cmoB, tRNA U34 carboxymethyltransferase (A7GXW7; by sequence model)
- Campylobacter fetus subsp. fetus (strain 82-40): cmoB, tRNA U34 carboxymethyltransferase (A0RPV3; by sequence model)
- Campylobacter hominis (strain ATCC BAA-381 / DSM 21671 / CCUG 45161 / LMG 19568 / NCTC 13146 / CH001A): cmoB, tRNA U34 carboxymethyltransferase (A7I1I7; by sequence model)
- Campylobacter jejuni (strain RM1221): cmoB, tRNA U34 carboxymethyltransferase (Q5HUI4; by sequence model)
- Campylobacter jejuni subsp. doylei (strain ATCC BAA-1458 / RM4099 / 269.97): cmoB, tRNA U34 carboxymethyltransferase (A7H361; by sequence model)
- Campylobacter jejuni subsp. jejuni serotype O:2 (strain ATCC 700819 / NCTC 11168): cmoB, tRNA U34 carboxymethyltransferase (Q0P9S6; by sequence model)
- Campylobacter jejuni subsp. jejuni serotype O:23/36 (strain 81-176): cmoB, tRNA U34 carboxymethyltransferase (A1VZW5; by sequence model)
- Campylobacter jejuni subsp. jejuni serotype O:6 (strain 81116 / NCTC 11828): cmoB, tRNA U34 carboxymethyltransferase (A8FM27; by sequence model)
- Campylobacter lari (strain RM2100 / D67 / ATCC BAA-1060): cmoB, tRNA U34 carboxymethyltransferase (B9KFR5; by sequence model)
- Cellvibrio japonicus (strain Ueda107) (Pseudomonas fluorescens subsp. cellulosa): cmoB, tRNA U34 carboxymethyltransferase (B3PFU1; by sequence model)
- Chromohalobacter israelensis (strain ATCC BAA-138 / DSM 3043 / CIP 106854 / NCIMB 13768 / 1H11) (Chromohalobacter salexigens): cmoB, tRNA U34 carboxymethyltransferase (Q1QUG3; by sequence model)
- Citrifermentans bemidjiense (strain ATCC BAA-1014 / DSM 16622 / JCM 12645 / Bem) (Geobacter bemidjiensis): cmoB, tRNA U34 carboxymethyltransferase (B5EIQ6; by sequence model)
- Citrobacter koseri (strain ATCC BAA-895 / CDC 4225-83 / SGSC4696): cmoB, tRNA U34 carboxymethyltransferase (A8AFH0; by sequence model)
- Colwellia psychrerythraea (strain 34H / ATCC BAA-681) (Vibrio psychroerythus): cmoB, tRNA U34 carboxymethyltransferase (Q483D0; by sequence model)
- Cronobacter sakazakii (strain ATCC BAA-894) (Enterobacter sakazakii): cmoB, tRNA U34 carboxymethyltransferase (A7MEB0; by sequence model)
- Desulforapulum autotrophicum (strain ATCC 43914 / DSM 3382 / VKM B-1955 / HRM2) (Desulfobacterium autotrophicum): cmoB, tRNA U34 carboxymethyltransferase (C0QJG7; by sequence model)
- Desulfotalea psychrophila (strain LSv54 / DSM 12343): cmoB, tRNA U34 carboxymethyltransferase (Q6AIL0; by sequence model)
- Dichelobacter nodosus (strain VCS1703A): cmoB, tRNA U34 carboxymethyltransferase (A5EVQ5; by sequence model)
- Ectopseudomonas mendocina (strain ymp) (Pseudomonas mendocina): cmoB, tRNA U34 carboxymethyltransferase (A4XSD0; by sequence model)
- Edwardsiella ictaluri (strain 93-146): cmoB, tRNA U34 carboxymethyltransferase (C5B836; by sequence model)
- Enterobacter sp. (strain 638): cmoB, tRNA U34 carboxymethyltransferase (A4WBM8; by sequence model)
- Erwinia tasmaniensis (strain DSM 17950 / CFBP 7177 / CIP 109463 / NCPPB 4357 / Et1/99): cmoB, tRNA U34 carboxymethyltransferase (B2VJC1; by sequence model)
- Escherichia coli (strain 55989 / EAEC): cmoB, tRNA U34 carboxymethyltransferase (B7L7S4; by sequence model)
- Escherichia coli (strain ATCC 8739 / DSM 1576 / NBRC 3972 / NCIMB 8545 / WDCM 00012 / Crooks): cmoB, tRNA U34 carboxymethyltransferase (B1J0L7; by sequence model)
- Escherichia coli (strain K12 / DH10B): cmoB, tRNA U34 carboxymethyltransferase (B1XHD9; by sequence model)
- Escherichia coli (strain K12 / MC4100 / BW2952): cmoB, tRNA U34 carboxymethyltransferase (C4ZQF5; by sequence model)
- Escherichia coli (strain SE11): cmoB, tRNA U34 carboxymethyltransferase (B6I1E9; by sequence model)
- Escherichia coli (strain SMS-3-5 / SECEC): cmoB, tRNA U34 carboxymethyltransferase (B1LD00; by sequence model)
- Escherichia coli (strain UTI89 / UPEC): cmoB, tRNA U34 carboxymethyltransferase (Q1RAR3; by sequence model)
- Escherichia coli O127:H6 (strain E2348/69 / EPEC): cmoB, tRNA U34 carboxymethyltransferase (B7USP8; by sequence model)
- Escherichia coli O139:H28 (strain E24377A / ETEC): cmoB, tRNA U34 carboxymethyltransferase (A7ZMZ6; by sequence model)
- Escherichia coli O157:H7: cmoB, tRNA U34 carboxymethyltransferase (Q8XCH5; by sequence model)
- Escherichia coli O157:H7 (strain EC4115 / EHEC): cmoB, tRNA U34 carboxymethyltransferase (B5YR16; by sequence model)
- Escherichia coli O17:K52:H18 (strain UMN026 / ExPEC): cmoB, tRNA U34 carboxymethyltransferase (B7NBM2; by sequence model)
- Escherichia coli O1:K1 / APEC: cmoB, tRNA U34 carboxymethyltransferase (A1AC32; by sequence model)
- Escherichia coli O45:K1 (strain S88 / ExPEC): cmoB, tRNA U34 carboxymethyltransferase (B7MBT0; by sequence model)
- Escherichia coli O6:H1 (strain CFT073 / ATCC 700928 / UPEC): cmoB, tRNA U34 carboxymethyltransferase (Q8FGQ5; by sequence model)
- Escherichia coli O6:K15:H31 (strain 536 / UPEC): cmoB, tRNA U34 carboxymethyltransferase (Q0TGW1; by sequence model)
- Escherichia coli O7:K1 (strain IAI39 / ExPEC): cmoB, tRNA U34 carboxymethyltransferase (B7NS47; by sequence model)
- Escherichia coli O8 (strain IAI1): cmoB, tRNA U34 carboxymethyltransferase (B7M2G2; by sequence model)
- Escherichia coli O81 (strain ED1a): cmoB, tRNA U34 carboxymethyltransferase (B7MW65; by sequence model)
- Escherichia coli O9:H4 (strain HS): cmoB, tRNA U34 carboxymethyltransferase (A8A172; by sequence model)
- Escherichia fergusonii (strain ATCC 35469 / DSM 13698 / CCUG 18766 / IAM 14443 / JCM 21226 / LMG 7866 / NBRC 102419 / NCTC 12128 / CDC 0568-73): cmoB, tRNA U34 carboxymethyltransferase (B7LPH3; by sequence model)
- Geobacter metallireducens (strain ATCC 53774 / DSM 7210 / GS-15): cmoB, tRNA U34 carboxymethyltransferase (Q39SM2; by sequence model)
- Geobacter sp. (strain M21): cmoB, tRNA U34 carboxymethyltransferase (C6E229; by sequence model)
- Glaesserella parasuis serovar 5 (strain SH0165) (Haemophilus parasuis): cmoB, tRNA U34 carboxymethyltransferase (B8F571; by sequence model)
- Haemophilus ducreyi (strain 35000HP / ATCC 700724): cmoB, tRNA U34 carboxymethyltransferase (Q7VL50; by sequence model)
- Haemophilus influenzae (strain 86-028NP): cmoB, tRNA U34 carboxymethyltransferase (Q4QK61; by sequence model)
- Haemophilus influenzae (strain ATCC 51907 / DSM 11121 / KW20 / Rd): cmoB, tRNA U34 carboxymethyltransferase (P44167; by sequence model)
- Haemophilus influenzae (strain PittEE): cmoB, tRNA U34 carboxymethyltransferase (A5UBW0; by sequence model)
- Haemophilus influenzae (strain PittGG): cmoB, tRNA U34 carboxymethyltransferase (A5UEI8; by sequence model)
- Hahella chejuensis (strain KCTC 2396): cmoB, tRNA U34 carboxymethyltransferase (Q2SJW1; by sequence model)
- Hamiltonella defensa subsp. Acyrthosiphon pisum (strain 5AT): cmoB, tRNA U34 carboxymethyltransferase (C4K5W3; by sequence model)
- Helicobacter acinonychis (strain Sheeba): cmoB, tRNA U34 carboxymethyltransferase (Q17Y58; by sequence model)
- Helicobacter hepaticus (strain ATCC 51449 / 3B1): cmoB, tRNA U34 carboxymethyltransferase (Q7VGI1; by sequence model)
- Helicobacter pylori (strain ATCC 700392 / 26695) (Campylobacter pylori): cmoB, tRNA U34 carboxymethyltransferase (O25173; by sequence model)
- Helicobacter pylori (strain DSM 105292 / G27): cmoB, tRNA U34 carboxymethyltransferase (B5Z809; by sequence model)
- Helicobacter pylori (strain HPAG1): cmoB, tRNA U34 carboxymethyltransferase (Q1CSN0; by sequence model)
- Helicobacter pylori (strain J99 / ATCC 700824) (Campylobacter pylori J99): cmoB, tRNA U34 carboxymethyltransferase (Q9ZKH1; by sequence model)
- Helicobacter pylori (strain P12): cmoB, tRNA U34 carboxymethyltransferase (B6JMM9; by sequence model)
- Helicobacter pylori (strain Shi470): cmoB, tRNA U34 carboxymethyltransferase (B2UUE3; by sequence model)
- Histophilus somni (strain 129Pt) (Haemophilus somnus): cmoB, tRNA U34 carboxymethyltransferase (Q0I1M1; by sequence model)
- Histophilus somni (strain 2336) (Haemophilus somnus): cmoB, tRNA U34 carboxymethyltransferase (B0UVK6; by sequence model)
- Hydrogenovibrio crunogenus (strain DSM 25203 / XCL-2) (Thiomicrospira crunogena): cmoB, tRNA U34 carboxymethyltransferase (Q31JJ8; by sequence model)
- Idiomarina loihiensis (strain ATCC BAA-735 / DSM 15497 / L2-TR): cmoB, tRNA U34 carboxymethyltransferase (Q5R0Q5; by sequence model)
- Klebsiella pneumoniae subsp. pneumoniae (strain ATCC 700721 / MGH 78578): cmoB, tRNA U34 carboxymethyltransferase (A6TB40; by sequence model)
- Klebsiella variicola (strain 342) (Klebsiella pneumoniae): cmoB, tRNA U34 carboxymethyltransferase (B5XPZ5; by sequence model)
- Mannheimia succiniciproducens (strain KCTC 0769BP / MBEL55E): cmoB, tRNA U34 carboxymethyltransferase (Q65UH7; by sequence model)
- Marinobacter nauticus (strain ATCC 700491 / DSM 11845 / VT8) (Marinobacter aquaeolei): cmoB, tRNA U34 carboxymethyltransferase (A1U4B9; by sequence model)
- Methylococcus capsulatus (strain ATCC 33009 / NCIMB 11132 / Bath): cmoB, tRNA U34 carboxymethyltransferase (Q603L5; by sequence model)
- Nautilia profundicola (strain ATCC BAA-1463 / DSM 18972 / AmH): cmoB, tRNA U34 carboxymethyltransferase (B9L8G5; by sequence model)
- Nitratiruptor sp. (strain SB155-2): cmoB, tRNA U34 carboxymethyltransferase (A6Q3V1; by sequence model)
- Pasteurella multocida (strain Pm70): cmoB, tRNA U34 carboxymethyltransferase (Q9CNT5; by sequence model)
- Pectobacterium atrosepticum (strain SCRI 1043 / ATCC BAA-672) (Erwinia carotovora subsp. atroseptica): cmoB, tRNA U34 carboxymethyltransferase (Q6D482; by sequence model)
- Pectobacterium carotovorum subsp. carotovorum (strain PC1): cmoB, tRNA U34 carboxymethyltransferase (C6DFE2; by sequence model)
- Photobacterium profundum (strain SS9): cmoB, tRNA U34 carboxymethyltransferase (Q6LT56; by sequence model)
- Photorhabdus laumondii subsp. laumondii (strain DSM 15139 / CIP 105565 / TT01) (Photorhabdus luminescens subsp. laumondii): cmoB, tRNA U34 carboxymethyltransferase (Q7N556; by sequence model)
- Proteus mirabilis (strain HI4320): cmoB, tRNA U34 carboxymethyltransferase (B4ETP0; by sequence model)
- Pseudoalteromonas atlantica (strain T6c / ATCC BAA-1087): cmoB, tRNA U34 carboxymethyltransferase (Q15NL3; by sequence model)
- Pseudoalteromonas translucida (strain TAC 125): cmoB, tRNA U34 carboxymethyltransferase (Q3IIQ3; by sequence model)
- Pseudomonas aeruginosa (strain ATCC 15692 / DSM 22644 / CIP 104116 / JCM 14847 / LMG 12228 / 1C / PRS 101 / PAO1): cmoB, tRNA U34 carboxymethyltransferase (Q9I5G4; by sequence model)
- Pseudomonas aeruginosa (strain LESB58): cmoB, tRNA U34 carboxymethyltransferase (B7UYW8; by sequence model)
- Pseudomonas aeruginosa (strain UCBPP-PA14): cmoB, tRNA U34 carboxymethyltransferase (Q02HS6; by sequence model)
- Pseudomonas entomophila (strain DSM 28517 / CCUG 61470 / CECT 7985 / L48): cmoB, tRNA U34 carboxymethyltransferase (Q1I5M7; by sequence model)
- Pseudomonas fluorescens (strain ATCC BAA-477 / NRRL B-23932 / Pf-5): cmoB, tRNA U34 carboxymethyltransferase (Q4K6X6; by sequence model)
- Pseudomonas fluorescens (strain Pf0-1): cmoB, tRNA U34 carboxymethyltransferase (Q3K7D4; by sequence model)
- Pseudomonas fluorescens (strain SBW25): cmoB, tRNA U34 carboxymethyltransferase (C3K6Z3; by sequence model)
- Pseudomonas paraeruginosa (strain DSM 24068 / PA7) (Pseudomonas aeruginosa (strain PA7)): cmoB, tRNA U34 carboxymethyltransferase (A6VAK2; by sequence model)
- Pseudomonas putida (strain ATCC 47054 / DSM 6125 / CFBP 8728 / NCIMB 11950 / KT2440): cmoB, tRNA U34 carboxymethyltransferase (Q88MX8; by sequence model)
- Pseudomonas putida (strain ATCC 700007 / DSM 6899 / JCM 31910 / BCRC 17059 / LMG 24140 / F1): cmoB, tRNA U34 carboxymethyltransferase (A5W8E5; by sequence model)
- Pseudomonas putida (strain GB-1): cmoB, tRNA U34 carboxymethyltransferase (B0KV20; by sequence model)
- Pseudomonas putida (strain W619): cmoB, tRNA U34 carboxymethyltransferase (B1J4E4; by sequence model)
- Pseudomonas savastanoi pv. phaseolicola (strain 1448A / Race 6) (Pseudomonas syringae pv. phaseolicola (strain 1448A / Race 6)): cmoB, tRNA U34 carboxymethyltransferase (Q48EV7; by sequence model)
- Pseudomonas syringae pv. syringae (strain B728a): cmoB, tRNA U34 carboxymethyltransferase (Q4ZPE5; by sequence model)
- Pseudomonas syringae pv. tomato (strain ATCC BAA-871 / DC3000): cmoB, tRNA U34 carboxymethyltransferase (Q87XG5; by sequence model)
- Psychrobacter arcticus (strain DSM 17307 / VKM B-2377 / 273-4): cmoB, tRNA U34 carboxymethyltransferase (Q4FQB2; by sequence model)
- Psychrobacter cryohalolentis (strain ATCC BAA-1226 / DSM 17306 / VKM B-2378 / K5): cmoB, tRNA U34 carboxymethyltransferase (Q1Q8I5; by sequence model)
- Psychrobacter sp. (strain PRwf-1): cmoB, tRNA U34 carboxymethyltransferase (A5WC55; by sequence model)
- Psychromonas ingrahamii (strain DSM 17664 / CCUG 51855 / 37): cmoB, tRNA U34 carboxymethyltransferase (A1SST4; by sequence model)
- Ruthia magnifica subsp. Calyptogena magnifica: cmoB, tRNA U34 carboxymethyltransferase (A1AVT4; by sequence model)
- Saccharophagus degradans (strain 2-40 / ATCC 43961 / DSM 17024): cmoB, tRNA U34 carboxymethyltransferase (Q21JL7; by sequence model)
- Salmonella agona (strain SL483): cmoB, tRNA U34 carboxymethyltransferase (B5F3I4; by sequence model)
- Salmonella arizonae (strain ATCC BAA-731 / CDC346-86 / RSK2980): cmoB, tRNA U34 carboxymethyltransferase (A9MNC7; by sequence model)
- Salmonella choleraesuis (strain SC-B67): cmoB, tRNA U34 carboxymethyltransferase (Q57N91; by sequence model)
- Salmonella dublin (strain CT_02021853): cmoB, tRNA U34 carboxymethyltransferase (B5FSM5; by sequence model)
- Salmonella enteritidis PT4 (strain P125109): cmoB, tRNA U34 carboxymethyltransferase (B5R145; by sequence model)
- Salmonella gallinarum (strain 287/91 / NCTC 13346): cmoB, tRNA U34 carboxymethyltransferase (B5R8D1; by sequence model)
- Salmonella heidelberg (strain SL476): cmoB, tRNA U34 carboxymethyltransferase (B4T804; by sequence model)
- Salmonella newport (strain SL254): cmoB, tRNA U34 carboxymethyltransferase (B4SVF6; by sequence model)
- Salmonella paratyphi A (strain AKU_12601): cmoB, tRNA U34 carboxymethyltransferase (B5BH49; by sequence model)
- Salmonella paratyphi A (strain ATCC 9150 / SARB42): cmoB, tRNA U34 carboxymethyltransferase (Q5PMY9; by sequence model)
- Salmonella paratyphi B (strain ATCC BAA-1250 / SPB7): cmoB, tRNA U34 carboxymethyltransferase (A9MUB3; by sequence model)
- Salmonella paratyphi C (strain RKS4594): cmoB, tRNA U34 carboxymethyltransferase (C0Q2E3; by sequence model)
- Salmonella schwarzengrund (strain CVM19633): cmoB, tRNA U34 carboxymethyltransferase (B4TYS9; by sequence model)
- Salmonella typhi: cmoB, tRNA U34 carboxymethyltransferase (Q8Z5W0; by sequence model)
- Salmonella typhimurium (strain LT2 / SGSC1412 / ATCC 700720): cmoB, tRNA U34 carboxymethyltransferase (Q8ZNV1; by sequence model)
- Serratia proteamaculans (strain 568): cmoB, tRNA U34 carboxymethyltransferase (A8GFJ8; by sequence model)
- Shewanella amazonensis (strain ATCC BAA-1098 / SB2B): cmoB, tRNA U34 carboxymethyltransferase (A1S6P5; by sequence model)
- Shewanella baltica (strain OS155 / ATCC BAA-1091): cmoB, tRNA U34 carboxymethyltransferase (A3D474; by sequence model)
- Shewanella baltica (strain OS185): cmoB, tRNA U34 carboxymethyltransferase (A6WNQ9; by sequence model)
- Shewanella baltica (strain OS195): cmoB, tRNA U34 carboxymethyltransferase (A9L3I4; by sequence model)
- Shewanella baltica (strain OS223): cmoB, tRNA U34 carboxymethyltransferase (B8EA68; by sequence model)
- Shewanella denitrificans (strain OS217 / ATCC BAA-1090 / DSM 15013): cmoB, tRNA U34 carboxymethyltransferase (Q12N03; by sequence model)
- Shewanella frigidimarina (strain NCIMB 400): cmoB, tRNA U34 carboxymethyltransferase (Q081N2; by sequence model)
- Shewanella halifaxensis (strain HAW-EB4): cmoB, tRNA U34 carboxymethyltransferase (B0TSA0; by sequence model)
- Shewanella loihica (strain ATCC BAA-1088 / PV-4): cmoB, tRNA U34 carboxymethyltransferase (A3QEQ0; by sequence model)
- Shewanella oneidensis (strain ATCC 700550 / JCM 31522 / CIP 106686 / LMG 19005 / NCIMB 14063 / MR-1): cmoB, tRNA U34 carboxymethyltransferase (Q8EEE6; by sequence model)
- Shewanella pealeana (strain ATCC 700345 / ANG-SQ1): cmoB, tRNA U34 carboxymethyltransferase (A8H552; by sequence model)
- Shewanella piezotolerans (strain WP3 / JCM 13877): cmoB, tRNA U34 carboxymethyltransferase (B8CNX4; by sequence model)
- Shewanella putrefaciens (strain CN-32 / ATCC BAA-453): cmoB, tRNA U34 carboxymethyltransferase (A4Y6S2; by sequence model)
- Shewanella sediminis (strain HAW-EB3): cmoB, tRNA U34 carboxymethyltransferase (A8FUW3; by sequence model)
- Shewanella sp. (strain ANA-3): cmoB, tRNA U34 carboxymethyltransferase (A0KWL2; by sequence model)
- Shewanella sp. (strain MR-4): cmoB, tRNA U34 carboxymethyltransferase (Q0HIZ8; by sequence model)
- Shewanella sp. (strain MR-7): cmoB, tRNA U34 carboxymethyltransferase (Q0HUY4; by sequence model)
- Shewanella sp. (strain W3-18-1): cmoB, tRNA U34 carboxymethyltransferase (A1RJQ9; by sequence model)
- Shewanella woodyi (strain ATCC 51908 / MS32): cmoB, tRNA U34 carboxymethyltransferase (B1KHH0; by sequence model)
- Shigella boydii serotype 18 (strain CDC 3083-94 / BS512): cmoB, tRNA U34 carboxymethyltransferase (B2U4X2; by sequence model)
- Shigella boydii serotype 4 (strain Sb227): cmoB, tRNA U34 carboxymethyltransferase (Q322J0; by sequence model)
- Shigella dysenteriae serotype 1 (strain Sd197): cmoB, tRNA U34 carboxymethyltransferase (Q32H78; by sequence model)
- Shigella flexneri: cmoB, tRNA U34 carboxymethyltransferase (Q83R57; by sequence model)
- Shigella flexneri serotype 5b (strain 8401): cmoB, tRNA U34 carboxymethyltransferase (Q0T3Q7; by sequence model)
- Shigella sonnei (strain Ss046): cmoB, tRNA U34 carboxymethyltransferase (Q3Z2P7; by sequence model)
- Sodalis glossinidius (strain morsitans): cmoB, tRNA U34 carboxymethyltransferase (Q2NTJ8; by sequence model)
- Stutzerimonas stutzeri (strain A1501) (Pseudomonas stutzeri): cmoB, tRNA U34 carboxymethyltransferase (A4VIY1; by sequence model)
- Sulfurimonas denitrificans (strain ATCC 33889 / DSM 1251) (Thiomicrospira denitrificans (strain ATCC 33889 / DSM 1251)): cmoB, tRNA U34 carboxymethyltransferase (Q30SA5; by sequence model)
- Sulfurovum sp. (strain NBC37-1): cmoB, tRNA U34 carboxymethyltransferase (A6Q7V3; by sequence model)
- Syntrophotalea carbinolica (strain DSM 2380 / NBRC 103641 / GraBd1) (Pelobacter carbinolicus): cmoB, tRNA U34 carboxymethyltransferase (Q3A8E9; by sequence model)
- Tolumonas auensis (strain DSM 9187 / NBRC 110442 / TA 4): cmoB, tRNA U34 carboxymethyltransferase (C4LBH9; by sequence model)
- Trichlorobacter lovleyi (strain ATCC BAA-1151 / DSM 17278 / SZ) (Geobacter lovleyi): cmoB, tRNA U34 carboxymethyltransferase (B3E6X8; by sequence model)
- Trichodesmium erythraeum (strain IMS101): cmoB, tRNA U34 carboxymethyltransferase (Q10V92; by sequence model)
- Vibrio atlanticus (strain LGP32) (Vibrio splendidus (strain Mel32)): cmoB, tRNA U34 carboxymethyltransferase (B7VMH7; by sequence model)
- Vibrio campbellii (strain ATCC BAA-1116): cmoB, tRNA U34 carboxymethyltransferase (A7N1I8; by sequence model)
- Vibrio cholerae serotype O1 (strain ATCC 39315 / El Tor Inaba N16961): cmoB, tRNA U34 carboxymethyltransferase (Q9KSU3; by sequence model)
- Vibrio cholerae serotype O1 (strain ATCC 39541 / Classical Ogawa 395 / O395): cmoB, tRNA U34 carboxymethyltransferase (A5F277; by sequence model)
- Vibrio cholerae serotype O1 (strain M66-2): cmoB, tRNA U34 carboxymethyltransferase (C3LLK9; by sequence model)
- Vibrio parahaemolyticus serotype O3:K6 (strain RIMD 2210633): cmoB, tRNA U34 carboxymethyltransferase (Q87QV5; by sequence model)
- Vibrio vulnificus (strain CMCP6): cmoB, tRNA U34 carboxymethyltransferase (Q8DAP0; by sequence model)
- Vibrio vulnificus (strain YJ016): cmoB, tRNA U34 carboxymethyltransferase (Q7MJ71; by sequence model)
- Wolinella succinogenes (strain ATCC 29543 / DSM 1740 / CCUG 13145 / JCM 31913 / LMG 7466 / NCTC 11488 / FDC 602W) (Vibrio succinogenes): cmoB, tRNA U34 carboxymethyltransferase (Q7MS89; by sequence model)
- Yersinia enterocolitica serotype O:8 / biotype 1B (strain NCTC 13174 / 8081): cmoB, tRNA U34 carboxymethyltransferase (A1JRM4; by sequence model)
- Yersinia pestis: cmoB, tRNA U34 carboxymethyltransferase (Q7CIB6; by sequence model)
- Yersinia pestis (strain Pestoides F): cmoB, tRNA U34 carboxymethyltransferase (A4TJK9; by sequence model)
- Yersinia pestis bv. Antiqua (strain Angola): cmoB, tRNA U34 carboxymethyltransferase (A9QYY2; by sequence model)
- Yersinia pestis bv. Antiqua (strain Antiqua): cmoB, tRNA U34 carboxymethyltransferase (Q1C824; by sequence model)
- Yersinia pestis bv. Antiqua (strain Nepal516): cmoB, tRNA U34 carboxymethyltransferase (Q1CJH4; by sequence model)
- Yersinia pseudotuberculosis serotype I (strain IP32953): cmoB, tRNA U34 carboxymethyltransferase (Q66AU8; by sequence model)
- Yersinia pseudotuberculosis serotype IB (strain PB1/+): cmoB, tRNA U34 carboxymethyltransferase (B2K315; by sequence model)
- Yersinia pseudotuberculosis serotype O:1b (strain IP 31758): cmoB, tRNA U34 carboxymethyltransferase (A7FID4; by sequence model)
- Yersinia pseudotuberculosis serotype O:3 (strain YPIII): cmoB, tRNA U34 carboxymethyltransferase (B1JLL9; by sequence model)

Literature: PMID:25855808, PMID:23676670

These participants make up RHEA:52848: carboxy-S-adenosyl-L-methionine + 5-hydroxyuridine(34) in tRNA = 5-carboxymethoxyuridine(34) in tRNA + S-adenosyl-L-homocysteine + H(+)
Cross-references: EcoCyc RXN0-7067; MetaCyc RXN0-7067
